Relations of Homo sapiens KRT71 in Comparative Toxicogenomics Database, through Pathway Commons

KRT71 is affected by Aflatoxin B2 alpha [PMID 30157460]; Arsenic [PMID 25304211]; Arsenic Trioxide [PMID 25419056]; Resveratrol [PMID 23557933]; atrazine [PMID 22378314]; benzo[a]pyrene [PMID 27901495]; methotrexate [PMID 17400583]; silicon dioxide [PMID 34973136].